Pathway figure: Proposed biosynthetic pathway from prephenate to the dipeptide antibiotic bacilysin via a previously identified ex-H2HPP intermediate
Paper: Action and Timing of BacC and BacD in the Late Stages of Biosynthesis of the Dipeptide Antibiotic Bacilysin. Jared B. Parker, et al. Biochemistry. ;52(5):889-901. PMC3568925, Figure 1
Automatic matches of the figure's words to Homo sapiens gene names (unchecked): SCGB1D4, BACE1

Caption: (A) Proposed biosynthetic pathway from prephenate to the dipeptide antibiotic bacilysin via a previously identified ex-H2HPP intermediate. Dashed arrow represents the unknown identity of the proposed expoxidase. (B) BacABGF action on prephenate yields two diastereomers of H4Tyr with differing stereochemistry at the C4 position. (Inset) Proposed bacilysin biosynthetic gene cluster present in B. subtilis PY79.
